Text mining of the figure suggests these Homo sapiens genes: SMAD2, SMAD3, SMAD4, MMP3, CDH2, MMP9, CDH1, RHOA

Caption: TGF-β/Smad signaling pathway in cell migration. TGF-β/Smad synergizes cytoskeletal dynamics (RhoA/ROCK), ECM degradation (MMPs) and EMT to drive cell migration. Created with BioRender.com. ROCK, Rho-associated coiled-coil forming protein kinase; ECM, extracellular matrix; EMT, epithelial-mesenchymal transition; ZO, Zonula occludens
Paper: Cell migration in diabetic wound healing: Molecular mechanisms and therapeutic strategies (Review). Jielin Song, et al. Int J Mol Med. 2025 Aug;56(2). PMC12180913, F6
Pathway figure: TGFB/Smad signaling pathway in cell migration
